22alpha-Hydroxy-5alpha-campestan-3-one (cpd14533) in ModelSEED biochemistry

formula C28H48O2, charge 0, mass 416.0; SMILES CC(C)[C@H](C)C[C@H](O)[C@@H](C)[C@H]1CC[C@H]2[C@@H]3CC[C@H]4CC(=O)CC[C@]4(C)[C@H]3CC[C@]12C; InChIKey XGIZPVUTLMXXTK-VNSZYHACSA-N

Synonyms: (22S)-22-hydroxy-5alpha-campestan-3-one; (22S,24R)-22-Hydroxy-5alpha-ergostan-3-one; (22S,24R)-22-hydroxy-5alpha-ergostan-3-one; (22alpha)-hydroxy-5alpha-campestan-3-one; (5alpha,22S,24R)-22-hydroxyergostan-3-one; 22S-hydroxy-5alpha-campestan-3-one

KEGG C15797; MetaCyc CPD-3946; ChEBI 59411

Formed in:
- NADPH + H+ + 22alpha-Hydroxy-campest-4-en-3-one <=> NADP + 22alpha-Hydroxy-5alpha-campestan-3-one (rxn07280, EC 1.3.1.-, 1.3.99.-)
- NADPH + O2 + H+ + 5alpha-Campestan-3-one => H2O + NADP + 22alpha-Hydroxy-5alpha-campestan-3-one (rxn07286, EC 1.14.13.-)
- 6-Deoxocathasterone => 2 H+ + 22alpha-Hydroxy-5alpha-campestan-3-one (rxn07304)
- 3-epi-6-Deoxocathasterone => 2 H+ + 22alpha-Hydroxy-5alpha-campestan-3-one (rxn15702)
- NADPH + O2 + 5alpha-Campestan-3-one => NADP + 22alpha-Hydroxy-5alpha-campestan-3-one (rxn30824)
- 6-Deoxocathasterone + Acceptor <=> 22alpha-Hydroxy-5alpha-campestan-3-one + Donor-H2 (rxn43796)
- O2 + 5alpha-Campestan-3-one + Reduced flavin <=> H2O + H+ + Flavin + 22alpha-Hydroxy-5alpha-campestan-3-one (rxn45073)
- 3-epi-6-Deoxocathasterone + Acceptor <=> 22alpha-Hydroxy-5alpha-campestan-3-one + Donor-H2 (rxn47810, EC 1.1.99.M2)
- O2 + 6-Deoxocathasterone + reduced [NADPH--hemoprotein reductase] <=> 2 H2O + H+ + 22alpha-Hydroxy-5alpha-campestan-3-one + oxidized [NADPH--hemoprotein reductase] (rxn56827)
- O2 + 6-Deoxocathasterone + Reduced flavin <=> 2 H2O + H+ + Flavin + 22alpha-Hydroxy-5alpha-campestan-3-one (rxn60482)
Consumed in:
- 22alpha-Hydroxy-5alpha-campestan-3-one => 3-Dehydro-6-deoxoteasterone (rxn11687, EC 1.14.13.112)
- NADPH + O2 + H+ + 22alpha-Hydroxy-5alpha-campestan-3-one => H2O + NADP + 3-Dehydro-6-deoxoteasterone (rxn21400, EC 1.14.13.112)
- H2O + 22alpha-Hydroxy-5alpha-campestan-3-one <=> 2 H+ + 3-Dehydro-6-deoxoteasterone (rxn33771, EC 1.14.-.-)
- O2 + 22alpha-Hydroxy-5alpha-campestan-3-one + Reduced flavin <=> H2O + H+ + Flavin + 3-Dehydro-6-deoxoteasterone (rxn40729, EC 1.14.14.147)
- O2 + 22alpha-Hydroxy-5alpha-campestan-3-one + reduced [NADPH--hemoprotein reductase] <=> H2O + H+ + 3-Dehydro-6-deoxoteasterone + oxidized [NADPH--hemoprotein reductase] (rxn49785)